Isoflurophate
Oryctolagus cuniculus, Comparative Toxicogenomics Database, MeSH D007531

Isoflurophate results in decreased activity of protein:
- ACHE, BCHE (PMID 1276991)

Isoflurophate results in decreased activity of protein modified form:
- ACHE (PMID 10473783)

Interactions in context:
- diacetylmonoxime inhibits the reaction [Isoflurophate results in decreased activity of ACHE protein] (PMID 1276991)
- pralidoxime inhibits the reaction [Isoflurophate results in decreased activity of ACHE protein modified form] (PMID 10473783)
- diacetylmonoxime inhibits the reaction [Isoflurophate results in decreased activity of BCHE protein] (PMID 1276991)
- 2-hydroxyquinoline inhibits the reaction [PON1 protein results in increased hydrolysis of Isoflurophate] (PMID 21382471)
- PON1 protein results in increased hydrolysis of Isoflurophate (PMID 21382471)
